Galactose metabolism in Enterobacter sp. (strain 638)

Class: Carbohydrate metabolism

Member: Galactokinase, gene galK (Ent638_1248), UniProt A4W899, EC 2.7.1.6
  alpha-D-galactose + ATP = alpha-D-galactose 1-phosphate + ADP + H(+) [RHEA:13553]
  Location: Cytoplasm
  Evidence for the pathway: by sequence model
